# FZD8
Class: G protein-coupled receptor
Family: Class Frizzled GPCRs
Genes: human FZD8; mouse Fzd8; rat Fzd8

Ligands:
1. Approved drug: carbamazepine (allosteric modulator, negative; pKd 4.8; human; PMID 32049522)
2. vantictumab (antibody, antagonist; pIC50 8.0; human; PMID 22753465)